Pathway: 5-phospho-alpha-D-ribose 1-diphosphate biosynthesis
Organism: Ureaplasma parvum serovar 3 (strain ATCC 700970)

Class: Metabolic intermediate biosynthesis

Sub-pathway: 5-phospho-alpha-D-ribose 1-diphosphate from D-ribose 5-phosphate (route I)
Step 1 of 1: Ribose-phosphate pyrophosphokinase, gene prs (UU193), UniProt Q9PQV0, EC 2.7.6.1
  D-ribose 5-phosphate + ATP = 5-phospho-alpha-D-ribose 1-diphosphate + AMP + H(+) [RHEA:15609]
  Cofactors: Mg(2+)
  Location: Cytoplasm
  Evidence for the pathway: by sequence model
